# Tnfrsf4
Organism: Mus musculus
Protein name: Tumor necrosis factor receptor superfamily member 4

Receptors in cell-cell communication lists:
1. Tnfsf4 (Tumor necrosis factor ligand superfamily member 4): listed by Baccin 2020; most lists have ligand and receptor the other way round; membrane ligand; curators' verdict: not expressed